EHT 1864
Homo sapiens, Comparative Toxicogenomics Database, MeSH C506907

EHT 1864 results in decreased expression of protein:
- CCNA1, CCNE1, PDK1 (PMID 35331739)
- ESR1 (PMID 21118977)

EHT 1864 affects the expression of protein:
- CCNB1, TP53 (PMID 35331739)

EHT 1864 results in decreased expression of protein modified form:
- EIF4EBP1, RPS6KB1 (PMID 35331739)

EHT 1864 results in decreased phosphorylation of protein:
- MTOR, PTEN (PMID 35331739)

EHT 1864 results in increased expression of protein modified form:
- CASP3 (PMID 35331739)

EHT 1864 results in decreased activity of protein:
- ESR1 (PMID 21118977)

EHT 1864 results in decreased expression of mRNA:
- ESR1 (PMID 21118977)

EHT 1864 results in increased expression of protein:
- MAP1LC3B (PMID 35331739)

Interactions in context:
- EHT 1864 inhibits the reaction [PLCG2 protein mutant form results in increased chemical synthesis of Inositol Phosphates] (PMID 27542411)

Effects on cell and tissue processes:
- [EHT 1864 results in decreased peptidyl-serine phosphorylation] which results in decreased activation of protein kinase B activity, in Myeloid Cells, Cell Line, Tumor (PMID 35331739)
- EHT 1864 results in increased cell aggregation, in Myeloid Cells, Cell Line, Tumor (PMID 35331739)
- Daunorubicin promotes the reaction [EHT 1864 results in increased negative regulation of cell population proliferation], in Myeloid Cells, Cell Line, Tumor (PMID 35331739)
- EHT 1864 promotes the reaction [Daunorubicin results in increased negative regulation of cell population proliferation], in Myeloid Cells, Cell Line, Tumor (PMID 35331739)
- EHT 1864 results in increased negative regulation of cell population proliferation, in Myeloid Cells, Cell Line, Tumor (PMID 35331739)
- EHT 1864 results in increased negative regulation of mitotic cell cycle, in Myeloid Cells, Cell Line, Tumor (PMID 35331739)
- EHT 1864 results in increased negative regulation of phosphatidylinositol 3-kinase signaling, in Myeloid Cells, Cell Line, Tumor (PMID 35331739)
- EHT 1864 results in increased negative regulation of protein kinase B signaling, in Myeloid Cells, Cell Line, Tumor (PMID 35331739)
- EHT 1864 results in increased negative regulation of Rac protein signal transduction, in Myeloid Cells, Cell Line, Tumor (PMID 35331739)
- EHT 1864 results in increased negative regulation of TOR signaling, in Myeloid Cells, Cell Line, Tumor (PMID 35331739)
- EHT 1864 results in decreased peptidyl-serine phosphorylation, in Myeloid Cells, Cell Line, Tumor (PMID 35331739)
- [Daunorubicin results in increased susceptibility to EHT 1864] which results in increased positive regulation of apoptotic process, in Myeloid Cells, Cell Line, Tumor (PMID 35331739)
- EHT 1864 results in increased positive regulation of apoptotic process, in Myeloid Cells, Cell Line, Tumor (PMID 35331739)
- [EHT 1864 results in increased susceptibility to Daunorubicin] which results in increased positive regulation of apoptotic process, in Myeloid Cells, Cell Line, Tumor (PMID 35331739)
- EHT 1864 results in increased positive regulation of cellular pH reduction, in Myeloid Cells, Cell Line, Tumor (PMID 35331739)
- EHT 1864 results in increased response to antineoplastic agent, in Myeloid Cells, Cell Line, Tumor (PMID 35331739)
- [EHT 1864 results in increased response to antineoplastic agent] which results in increased susceptibility to Daunorubicin, in Myeloid Cells, Cell Line, Tumor (PMID 35331739)
